MNXR173069: polyphosphate polyphosphohydrolase

Reaction: triphosphate + H2O = 2 Oligophosphate
Not balanced or not checked.
Compounds:
- triphosphate (MNXM332; chebi:18036), O10P3, charge -5, SMILES O=P([O-])([O-])OP(=O)([O-])OP(=O)([O-])[O-]
- H2O (WATER; mnx:WATER), H2O, charge 0, SMILES [H]O[H]
- Oligophosphate (MNXM731412; seedM:cpd12039)
EC numbers: 3.6.1.10 (endopolyphosphatase)

The same reaction in each source database:
- ModelSEED rxn15000 (polyphosphate polyphosphohydrolase; R00001): H2O + (Phosphate)n = 2 Oligophosphate
